Econazole
Mus musculus, Comparative Toxicogenomics Database, MeSH D004464

Econazole results in increased activity of protein:
- Adcy9 (PMID 30607468)

Interactions in context:
- [tebuconazole co-treated with Econazole] results in increased phosphorylation of PRKAA1 protein (PMID 30698772)
- [tebuconazole co-treated with Econazole] results in increased phosphorylation of PRKAA2 protein (PMID 30698772)
- dorsomorphin inhibits the reaction [[tebuconazole co-treated with Econazole] results in increased phosphorylation of ULK1 protein] (PMID 30698772)
- [tebuconazole co-treated with Econazole] results in increased phosphorylation of ULK1 protein (PMID 30698772)

Effects on cell and tissue processes:
- bafilomycin A1 promotes the reaction [[tebuconazole co-treated with Econazole] results in increased positive regulation of apoptotic process], in Sertoli Cells, Cell Line (PMID 30698772)
- [tebuconazole co-treated with Econazole] results in increased positive regulation of apoptotic process, in Sertoli Cells, Cell Line (PMID 30698772)
- dorsomorphin inhibits the reaction [[tebuconazole co-treated with Econazole] results in increased positive regulation of autophagy], in Sertoli Cells, Cell Line (PMID 30698772)
- [tebuconazole co-treated with Econazole] results in increased positive regulation of autophagy, in Sertoli Cells, Cell Line (PMID 30698772)
- [tebuconazole co-treated with Econazole] results in increased regulation of cell cycle, in Sertoli Cells, Cell Line (PMID 30698772)
- [tebuconazole co-treated with Econazole] affects regulation of mitochondrial membrane potential, in Sertoli Cells, Cell Line, Mitochondria (PMID 30698772)
